Pathway figure: Explore the Therapeutic Composition and Mechanism of Schisandra chinensis-Acorus tatarinowii Schott on Alzheimer's Disease by Using an Integrated Approach on Chemical Profile, Network Pharmacology, and UPLC-QTOF/MS-Based Metabolomics Analysis
Paper: Explore the Therapeutic Composition and Mechanism of Schisandra chinensis-Acorus tatarinowii Schott on Alzheimer's Disease by Using an Integrated Approach on Chemical Profile, Network Pharmacology, and UPLC-QTOF/MS-Based Metabolomics Analysis. Jian Chen, et al. Oxid Med Cell Longev. 2022;2022:6362617. PMC9293517, F10
Automatic matches of the figure's words to Homo sapiens gene names (unchecked): PC, LOX, TNF

Caption: Metabolic pathway diagram. Notes: green represents enzymes associated with the pathway, red represents decreased levels in the administered group compared to the model, and blue represents increased levels.
